Biosynthesis of mutacin II in Streptococcus mutans

Organism: Streptococcus mutans (NCBI taxon 1309)
Biosynthetic class: ribosomal, RiPP (RiPP type Lanthipeptide)
Locus: U40620.1
Annotation: completeness unknown, quality questionable.

Compounds
- mutacin II

Genes, in cluster order
- mutA (AAC38144.1; 53 aa, + strand): mutacin II. predicted role: biosynthetic, additional; domains L_biotic_A, leader_d
- mutM (AAC38145.1; 898 aa, + strand). predicted role: biosynthetic; domains DUF4135, LANC_like

References: PMID 8021218, PMID 8592997, PMID 9461412